Mesophyll, cotyledon
Arabidopsis thaliana, GreenCells

Tissue: cotyledon

Markers from single-cell data (lncRNA) (21):
- AT1G67365 (ncRNA)
- STRG.12999
- STRG.5933
- STRG.10968
- STRG.12056
- AT3G06355 (ncRNA)
- AT1G29357 (ncRNA)
- STRG.17179
- STRG.12441
- STRG.17604
- AT2G04435 (ncRNA)
- STRG.7041
- AT1G04047 (ncRNA)
- AT3G46668 (ncRNA)
- STRG.11006
- STRG.6642
- STRG.8298
- AT1G25098 (ncRNA)
- AT4G39838 (ncRNA)
- AT1G56612 (ncRNA)
- STRG.20123
